probable metal transporting P-type ATPase (PA3920); also called yvgX

Organism: Pseudomonas aeruginosa PAO1
Location: Cytoplasmic Membrane
General function: metal ion transport, cation transport
Specific function: nucleotide binding, metal ion binding, cation-transporting ATPase activity, copper ion binding

Gene Ontology:
Component: integral component of membrane
Function: nucleotide binding; metal ion binding; cation-transporting ATPase activity; copper ion binding
Process: metal ion transport; cation transport